Left side:
- propane-1,3-diamine [trimethylenediaminium]: CHEBI:57484; formula C3H12N2, charge 2; SMILES [NH3+]CCC[NH3+]
- O2 [dioxygen]: CHEBI:15379; formula O2, charge 0; SMILES O=O
- H2O [water]: CHEBI:15377; formula H2O, charge 0; SMILES O
Right side:
- 3-aminopropanal [3-ammoniopropanal]: CHEBI:58374; formula C3H8NO, charge 1; SMILES [NH3+]CCC=O
- H2O2 [hydrogen peroxide]: CHEBI:16240; formula H2O2, charge 0; SMILES OO
- NH4(+) [ammonium]: CHEBI:28938; formula H4N, charge 1; SMILES [NH4+]
Reaction SMILES (left to right): [NH3+]CCC[NH3+].O=O.[H]O[H]>>[H]C(=O)CC[NH3+].[H]OO[H].[H][N+]([H])([H])[H]
Status: approved, chemically balanced.

These participants make up RHEA:30895: propane-1,3-diamine + O2 + H2O = 3-aminopropanal + H2O2 + NH4(+)
Gene Ontology function: GO:0052597 diamine oxidase activity
Cross-references: MetaCyc RXN-6381; KEGG R03139
